Polyprotein P1234 (gene (REFSEQ) WESTERN EQUINE ENCEPHALITIS VIRUS; NONSTRUCTURAL POLYPROTEIN, UniProt P13896, HMDBP12368); also called P1234, Non-structural polyprotein

Organism: Western equine encephalitis virus
EC: 2.1.1.-, 2.7.7.-, 3.4.22.-, 3.6.1.15, 3.6.1.74, 3.6.4.13, 3.2.2.-, 2.7.7.19, 2.7.7.48
Specific function: Inactive precursor of the viral replicase, which is activated by cleavages carried out by the viral protease nsP2.The early replication complex formed by the polyprotein P123 and nsP4 synthesizes the minus-strand RNAs (antigenome) (By similarity). Polyprotein P123 is a short-lived polyprotein that accumulates during early stage of infection (Probable). As soon P123 is cleaved into mature proteins, the plus-strand RNAs synthesis begins (By similarity).The early replication complex formed by the polyprotein P123' and nsP4 synthesizes minus-strand RNAs (antigenome) (Probable). Polyprotein P123' is a short-lived polyprotein that accumulates during early stage of infection (Probable). As soon P123' is cleaved into mature proteins, the plus-strand RNAs synthesis begins (Probable).Cytoplasmic capping enzyme that catalyzes two virus-specific reactions: methyltransferase and nsP1 guanylyltransferase (By similarity). mRNA-capping is necessary since all viral RNAs are synthesized in the cytoplasm, and host capping enzymes are restricted to the nucleus (Probable). The enzymatic reaction involves a covalent link between 7-methyl-GMP and nsP1, whereas eukaryotic capping enzymes form a covalent complex only with GMP (Probable). NsP1 capping consists in the following reactions: GTP is first methylated into 7-methyl-GMP and then is covalently linked to nsP1 to form the m7GMp-nsP1 complex from which 7-methyl-GMP complex is transferred to the mRNA to create the cap structure (By similarity). NsP1 is also needed for the initiation of the minus-strand RNAs synthesis (By similarity). Probably serves as a membrane anchor for the replication complex composed of nsP1-nsP4 (By similarity). Nsp1 is needed for the initiation of the minus-strand RNAs synthesis (By similarity). Palmitoylated nsP1 is remodeling host cell cytoskeleton, and induces filopodium-like structure formation at the surface of the host cell (By similarity).Multifunctional protein whose N-terminus is part of the RNA polymerase complex and displays NTPase, RNA triphosphatase and helicase activities (By similarity). NTPase and RNA triphosphatase are involved in viral RNA capping and helicase keeps a check on the dsRNA replication intermediates (By similarity). The C-terminus harbors a protease that specifically cleaves the polyproteins and releases the mature proteins (By similarity). Required for the shutoff of minus-strand RNAs synthesis (By similarity). Inhibits host translation to ensure maximal viral gene expression and evade host immune response (By similarity).Seems to be essential for minus-strand RNAs and subgenomic 26S mRNAs synthesis (By similarity). Displays mono-ADP-ribosylhydrolase activity (By similarity). ADP-ribosylation is a post-translational modification that controls various processes of the host cell and the virus probably needs to revert it for optimal viral replication (By similarity). Binds proteins of FXR and G3BP families and sequesters them into the viral RNA replication complexes thereby inhibiting the formation of host stress granules on viral mRNAs (By similarity). The nsp3-FXR and nsp3-G3BP complexes bind viral RNAs and probably orchestrate the assembly of viral replication complexes, thanks to the ability of G3BP and FXR family members to self-assemble and bind DNA (By similarity).Seems to be essential for minus-strand RNAs and subgenomic 26S mRNAs synthesis (By similarity). Displays mono-ADP-ribosylhydrolase activity (Probable). ADP-ribosylation is a post-translational modification that controls various processes of the host cell and the virus probably needs to revert it for optimal viral replication (Probable). Binds proteins of FXR and G3BP families and sequesters them into the viral RNA replication complexes thereby inhibiting the formation of host stress granules on viral mRNAs (Probable). The nsp3'-FXR and nsp3-G3BP complexes bind viral RNAs and probably orchestrate the assembly of viral replication complexes, thanks to the ability of G3BP and FXR family members to self-assemble and bind DNA (Probable).RNA dependent RNA polymerase (By similarity). Replicates genomic and antigenomic RNA by recognizing replications specific signals. The early replication complex formed by the polyprotein P123 and nsP4 synthesizes minus-strand RNAs (By similarity). The late replication complex composed of fully processed nsP1-nsP4 is responsible for the production of genomic and subgenomic plus-strand RNAs (By similarity).
Domains: A1pp; (PF01661), RdRP_2 (PF00978), Viral_helicase1 (PF01443), Vmethyltransf (PF01660), Peptidase_C9 (PF01707)

Gene Ontology
Biological process: transcription, DNA-dependent; viral RNA genome replication; 7-methylguanosine mRNA capping; suppression by virus of host RNA polymerase II activity
Cellular component: host cell filopodium; host cell plasma membrane; host cell nucleus; host cell cytoplasmic vesicle membrane; membrane
Molecular function: metal ion binding; RNA-directed RNA polymerase activity; polynucleotide 5'-phosphatase activity; cysteine-type peptidase activity; mRNA methyltransferase activity; polynucleotide adenylyltransferase activity; nucleoside-triphosphatase activity; RNA helicase activity; GTP binding; RNA binding; ATP binding

References
PMID 10640553, PMID 3413072